Pathway: L-threonine biosynthesis
Organism: Streptococcus equi subsp. equi (strain 4047)

Class: Amino-acid biosynthesis

Sub-pathway: L-threonine from L-aspartate
Step 4 of 5: Homoserine kinase, gene thrB (SEQ_1122), UniProt C0MA57, EC 2.7.1.39
  L-homoserine + ATP = O-phospho-L-homoserine + ADP + H(+) [RHEA:13985]
  Location: Cytoplasm
  Function: Catalyzes the ATP-dependent phosphorylation of L-homoserine to L-homoserine phosphate.
  Evidence for the pathway: by sequence model
